Galactose metabolism in Citrobacter koseri (strain ATCC BAA-895 / CDC 4225-83 / SGSC4696)

Class: Carbohydrate metabolism

Member: Galactokinase, gene galK (CKO_02378), UniProt A8AJ37, EC 2.7.1.6
  alpha-D-galactose + ATP = alpha-D-galactose 1-phosphate + ADP + H(+) [RHEA:13553]
  Location: Cytoplasm
  Evidence for the pathway: by sequence model
